Piperazines
Rattus norvegicus, Comparative Toxicogenomics Database, MeSH D010879

Piperazines analog binds to protein:
- Drd2, Htr2a (PMID 21509803)

Piperazines results in decreased activity of protein:
- Ache (PMID 15878668)
